Lcn3 (MGI:MGI:102669)
GO-CAM causal activity model. Organism: Mus musculus.

Annotated activities:
- Lcn3 has identical protein binding [direct assay: PMID 7813422]
- Lcn3 has identical protein binding; input Lcn3 [physical interaction: PMID 7813422]
- Lcn3 has no recorded biological process [no data found: GO_REF:0000015]